EC 2.1.1.195: cobalt-precorrin-5B (C1)-methyltransferase (BRENDA)
Synonyms: CbiD, cobalt-precorrin-6A synthase
BRENDA pathways: vitamin B12 metabolism
KEGG pathways: Porphyrin metabolism
MetaCyc pathways: cob(II)yrinate a,c-diamide biosynthesis I (early cobalt insertion)

Protein in Salmonella enterica: cbiD (Q05628) [Roessner 2005]
Function in Salmonella enterica: physiological function (CbiD is involved in C-1 methylation in the anaerobic pathway to cobalamin) [Roessner 2005]
Application in Salmonella enterica: synthesis (coexpression of the cobA gene from Propionibacterium freudenreichii and the cbiA, -C, -D, -E, -T, -F, -G, -H, -J, -K, -L, and -P genes from Salmonella enterica serovar typhimurium in Escherichia coli result in the production of cobyrinic acid a,c-diamide. A cbiD deletion mutant of this strain produces 1-desmethylcobyrinic acid a,c-diamide, indicating that CbiD is involved in C-1 methylation in the anaerobic pathway to cobalamin) [Roessner 2005]
Names used in Salmonella enterica: CbiD [Roessner 2005]

Protein in Priestia megaterium: Q87693 [Moore 2013]
Natural substrates and products in Priestia megaterium: cobalt-precorrin-5B + S-adenosyl-L-methionine => cobalt-precorrin-6A + S-adenosyl-L-homocysteine [Moore 2013]
Cloning in Priestia megaterium: expressed in Bacillus megaterium DSM319 cells [Moore 2013]
Names used in Priestia megaterium: CbiD [Moore 2013]

References:
[Roessner 2005] Roessner, C.A.; Williams, H.J.; Scott, A.I. Genetically engineered production of 1-desmethylcobyrinic acid, 1-desmethylcobyrinic acid a,c-diamide, and cobyrinic acid a,c-diamide in Escherichia coli implies a role for CbiD in C-1 methylation in the anaerobic pathway to cobalamin (2005), J. Biol. Chem., 280, 16748-16753.
[Moore 2013] Moore, S.; Lawrence, A.; Biedendieck, R.; Deery, E.; Frank, S.; Howard, M.; Rigby, S.; Warren, M. Elucidation of the anaerobic pathway for the corrin component of cobalamin (vitamin B12) (2013), Proc. Natl. Acad. Sci. USA, 110, 14906-14911.